Cooperation of Kras-mutant tumor cells with pancreatic stellate cells in tumor microenvironment (TME) immunomodulation
Kras and Tumor Immunity: Friend or Foe?. Jane Cullis, et al. Cold Spring Harb Perspect Med. 2018 Sep;8(9):a031849. PMC6120695, F3

Cooperation of Kras-mutant tumor cells with pancreatic stellate cells in tumor microenvironment (TME) immunomodulation. Kras-mutant tumor-cell-derived transforming growth factor β (TGF-β) induces the activation of pancreatic stellate cells (PSCs) in the pancreatic TME, resulting in mitogen-activated protein kinase (MAPK) pathway activation and induction of TGF-β transcription and secretion by PSCs. Increased TGF-β levels can both promote T regulatory (Treg) recruitment and macrophage M2 polarization, thereby contributing to immunosuppression in the TME. Similarly, interleukin (IL)-6 produced by Kras-mutant tumor cells binds to IL-6 receptors on PSCs, resulting in intracellular signal transducers and activators of transcription 3 (STAT3) activation and IL-6 transcription and secretion into the TME. High IL-6 levels amplify the recruitment and M2 polarization of macrophages, thereby promoting tumor growth. Although the mechanism of transcriptional induction of IL-10, granulocyte macrophage colony-stimulating factor (GM-CSF), CXCL10, and CXCL12 by PSCs has not been directly addressed, their secretion by PSCs cooperates with IL-10, GM-CSF, CXCL10, and CXCL12 derived from Kras-mutant tumor cells to amplify Treg cell recruitment (CXCL10), dampen CD8+ T-cell responses (CXCL12), or promote macrophage M2 polarization (IL-10, GM-CSF) in the pancreatic TME. NF-κB, Nuclear factor κB.

Candidate Homo sapiens genes, from OCR of the figure and alias matching: KRAS, IL6, STAT3, CXCL10, CXCL12
